Reaction catalysed:
- sucrose 6(F)-phosphate + H2O = sucrose + phosphate
Rhea reactions: sucrose 6(F)-phosphate + H2O = sucrose + phosphate (RHEA:19289)
Cofactors recorded on its proteins: Mg(2+) (11)
Pathways recorded on its proteins:
- Glycan biosynthesis; sucrose biosynthesis; sucrose from D-fructose 6-phosphate and UDP-alpha-D-glucose (11)

Swiss-Prot proteins (11 in 4 organisms):
- Arabidopsis thaliana (Mouse-ear cress): SPP1 (Q9C8J4), SPP2 (Q9SJ66), SPP3A (Q93WU4), SPP3B (Q93XN8)
- Nicotiana tabacum (Common tobacco): SPP1 (Q5IH14), SPP2 (Q5IH13)
- Oryza sativa subsp. japonica (Rice): SPP1 (Q94E75), SPP2 (Q6YXW6), SPP3 (A3AZW5)
- Zea mays (Maize): SPP1 (Q9FQ11), SPP2 (Q84ZX8)

This is EC 3.1.3.24, sucrose-phosphate phosphatase.
Other names: SPP; sucrose-6-phosphate phosphatase; sucrose phosphatase
Class: Hydrolases (EC 3.-.-.-) > Acting on ester bonds (EC 3.1.-.-) > Phosphoric monoester hydrolases (EC 3.1.3.-)
Comments:
- This is the final step in the sucrose-biosynthesis pathway.
- Highly specific for sucrose 6-phosphate, with fructose 6-phosphate unable to act as a substrate.
- The F in sucrose 6(F)-phosphate is used to indicate that the fructose residue of sucrose carries the substituent.
